Olfr1206 (MGI:MGI:3031040)
GO-CAM causal activity model. Organism: Mus musculus.

Annotated activities:
- Or4c11 acts causally upstream of or within sensory perception of smell [PMID 14611657]
- Or4c11 acts causally upstream of or within G protein-coupled receptor signaling pathway [PMID 14611657]
- Or4c11 has olfactory receptor activity [PMID 14611657]
Other statements:
- Or4c11 (located in membrane) [PMID 14611657]